ferrostatin-1
Gallus gallus, Comparative Toxicogenomics Database, MeSH C573944

Interactions in context:
- ferrostatin-1 inhibits the reaction [Arsenic results in decreased expression of GPX4 protein] (PMID 37201840)
- ferrostatin-1 inhibits the reaction [Arsenic results in increased expression of PTGS2 protein] (PMID 37201840)

Effects on cell and tissue processes:
- ferrostatin-1 inhibits the reaction [[Arsenic affects cellular iron ion homeostasis] which results in increased abundance of Iron], in Liver, Cell Line, Tumor, Intracellular Space (PMID 37201840)
- ferrostatin-1 inhibits the reaction [Arsenic results in decreased cellular metabolic process], in Liver, Cell Line, Tumor (PMID 37201840)
- ferrostatin-1 inhibits the reaction [[Arsenic results in increased lipid oxidation] which results in increased abundance of Malondialdehyde], in Liver, Cell Line, Tumor (PMID 37201840)
